MNXR195998: GDP-mannose:undecaprenyl-phosphate D-mannosyltransferase

Reaction: GDP (MNXM1103285) + D-mannosyl di-trans,octa-cis-undecaprenyl phosphate (MNXM1370892) = GDP-alpha-D-mannose (MNXM1104188) + di-trans,octa-cis-undecaprenyl phosphate (MNXM1372532)
Mass and charge balanced.
Compounds:
- GDP (MNXM1103285; chebi:58189), C10H12N5O11P2, charge -3, SMILES NC1=NC2=C(N=CN2[C@@H]2O[C@H](COP(=O)([O-])OP(=O)([O-])[O-])[C@@H](O)[C@H]2O)C(=O)N1
- D-mannosyl di-trans,octa-cis-undecaprenyl phosphate (MNXM1370892; chebi:61761), C61H100O9P, charge -1, SMILES CC(C)=CCC/C(C)=C/CC/C(C)=C/CC/C(C)=C\CC/C(C)=C\CC/C(C)=C\CC/C(C)=C\CC/C(C)=C\CC/C(C)=C\CC/C(C)=C\CC/C(C)=C\COP(=O)([O-])OC1O[C@H](CO)[C@@H](O)[C@H](O)[C@@H]1O
- GDP-alpha-D-mannose (MNXM1104188; chebi:57527), C16H23N5O16P2, charge -2, SMILES NC1=NC2=C(N=CN2[C@@H]2O[C@H](COP(=O)([O-])OP(=O)([O-])O[C@H]3O[C@H](CO)[C@@H](O)[C@H](O)[C@@H]3O)[C@@H](O)[C@H]2O)C(=O)N1
- di-trans,octa-cis-undecaprenyl phosphate (MNXM1372532; chebi:60392), C55H89O4P, charge -2, SMILES CC(C)=CCC/C(C)=C/CC/C(C)=C/CC/C(C)=C\CC/C(C)=C\CC/C(C)=C\CC/C(C)=C\CC/C(C)=C\CC/C(C)=C\CC/C(C)=C\CC/C(C)=C\COP(=O)([O-])[O-]
EC numbers: 2.4.1.54 (undecaprenyl-phosphate mannosyltransferase)

The same reaction in each source database:
- MetaCyc 2.4.1.54-RXN: di-trans,octa-cis-undecaprenyl phosphate + GDP-alpha-D-mannose => D-mannosyl-1-phosphoundecaprenol + GDP
- Rhea 28118: di-trans,octa-cis-undecaprenyl phosphate + GDP-alpha-D-mannose = D-mannosyl di-trans,octa-cis-undecaprenyl phosphate + GDP
- ModelSEED rxn39801 (GDP-mannose:undecaprenyl-phosphate D-mannosyltransferase): H+ + GDP-mannose + di-trans,poly-cis-Undecaprenyl phosphate = GDP + D-Mannosyl-1-phosphoundecaprenol
